Text mining of the figure suggests these Homo sapiens genes: MRE11, RAD50, DAXX, ATRX, SP100, PML, IFI16, IRF3, RELA, MAL, MYD88, IRF7

Caption: Viruses exploit host proteasome pathway for immune evasion. Intrinsic immune response (blue) include proteins of PML-NBs or the DDR that are targeted for proteasome-mediated degradation by several viruses (see text). Innate immune (pink) DNA sensors DNAPKcs and IFI16 are both targeted for degradation by HSV-1 viral protein ICP0. Immune response pathway components (within grey shading of cell) are targeted for degradation by several viruses. Viral proteins are represented by red circles. Dotted lines represent movement.
Paper: Diverse mechanisms evolved by DNA viruses to inhibit early host defenses. Marni S. Crow, et al. Crit Rev Biochem Mol Biol. ;51(6):452-481. PMC5285405, Figure 3
Pathway figure: Viruses exploit host proteasome pathway for immune evasion
